oxalate degradation I

Organisms with evidence: Neomoorella thermoacetica
Source: MetaCyc

Steps:
1. oxalate + 2 oxidized ferredoxin [iron-sulfur] cluster => 2 CO2 + 2 reduced ferredoxin [iron-sulfur] cluster (EC 1.2.7.10; RXN-12077)
   enzyme: oxalate oxidoreductase [Moorella thermoacetica], encoded by YP_430440 (Moth_1593) + YP_430440 (Moth_1591) + YP_430441 (Moth_1592); cofactors: a [4Fe-4S] iron-sulfur cluster, thiamine diphosphate

Genes (2): YP_430440, YP_430441

Identifier: PWY-6694
Pathway class: Oxalate Degradation
Expected taxonomic range: Bacteria
